Metabolic loops increase pathway multiplicity
Predicting internal cell fluxes at sub-optimal growth. André Schultz, et al. BMC Syst Biol. 2015;9:18. PMC4397736, Figure 1

Metabolic loops increase pathway multiplicity. (A) Pathway converting 1 mol of glucose to 2 mols of lactate and producing 2 mols of ATP. Reaction fluxes are represented in parentheses. Extracellular metabolites are defined by [e]. All other metabolites are in the cytosolic space. (B) Network loops and reactions that can hydrolyze ATP and transport protons across the cell membrane. These reactions and loops can be used to balance the reactions in (A), yielding multiple balanced pathways with the same set of backbone reactions

Possible Homo sapiens genes, matched automatically to the figure's text: PGK2, PGM2, GLUL, HFE, ENO2, GLCE
